Pathway: CMP-3-deoxy-D-manno-octulosonate biosynthesis
Organism: Psychrobacter arcticus (strain DSM 17307 / VKM B-2377 / 273-4)

Class: Nucleotide-sugar biosynthesis

Sub-pathway: CMP-3-deoxy-D-manno-octulosonate from 3-deoxy-D-manno-octulosonate and CTP
Step 1 of 1: 3-deoxy-manno-octulosonate cytidylyltransferase, gene kdsB (Psyc_1314), UniProt Q4FS44, EC 2.7.7.38
  3-deoxy-alpha-D-manno-oct-2-ulosonate + CTP = CMP-3-deoxy-beta-D-manno-octulosonate + diphosphate [RHEA:23448]
  Location: Cytoplasm
  Evidence for the pathway: by sequence model
